Regulon: RpoH regulon
Organism: Desulfovibrio vulgaris Hildenborough
Source: RegPrecise 3
Regulator type: Transcription factor
Size: 6 genes in 4 operons
Method: comparative genomics reconstruction; positions are relative to the first gene's start codon
Biological process: Heat shock response
Effector: Heat shock
Regulator family: Sigma70
Regulator locus tag: DVU1584
Regulog: RpoH - Desulfovibrionales

Regulated operons:
- htpG. Site: CTTGAAA-(14)-GCCCAA at -54 (score 6.2). Genes: htpG (DVU2643): Chaperone Hsp90, heat shock protein C 62.5.
- rpoZ-dnaJ. Site: CCGGAAG-(11)-CCCGAT at -392 (score 5.2). Genes: rpoZ (DVU3242): DNA-directed RNA polymerase omega subunit (EC 2.7.7.6); dnaJ (DVU3243): Chaperone protein DnaJ.
- clpX-lon. Site: CCTGAAG-(16)-CCTGAT at -91 (score 5.5). Genes: clpX (DVU1336): ATP-dependent Clp protease, ATP-binding subunit ClpX; lon (DVU1337): ATP-dependent protease La (EC 3.4.21.53) Type I.
- rpoH. Site: CCTGAAA-(14)-CCGGAT at -195 (score 6.2). Genes: rpoH (DVU1584): Heat shock sigma factor RpoH (rpoH).
